3-Hydroxybenzoyl-CoA (cpd03090) in ModelSEED biochemistry

formula C28H36N7O18P3S, charge -4, mass 884.0; SMILES CC(C)(COP(=O)([O-])OP(=O)([O-])OC[C@H]1O[C@@H](n2cnc3c(N)ncnc32)[C@H](O)[C@@H]1OP(=O)([O-])[O-])[C@@H](O)C(=O)NCCC(=O)NCCSC(=O)c1cccc(O)c1; InChIKey JTBCMZVWWNFUFR-TYHXJLICSA-J

Synonyms: 3'-phosphonatoadenosine 5'-[3-(3-hydroxy-4-{[3-({2-[(3-hydroxybenzoyl)sulfanyl]ethyl}amino)-3-oxopropyl]amino}-2,2-dimethyl-4-oxobutyl) diphosphate]; 3-hydroxybenzoyl-CoA tetraanion; 3-hydroxybenzoyl-coenzyme A(4-)

KEGG C05195; MetaCyc CPD-264; ChEBI 57342

Formed in:
- NADPH + O2 + H+ + Benzoyl-CoA => H2O + NADP + 3-Hydroxybenzoyl-CoA (rxn01771, EC 1.14.13.58)
- ATP + CoA + 3-Hydroxybenzoate <=> PPi + AMP + 3-Hydroxybenzoyl-CoA (rxn16432, EC 6.2.1.37)
Consumed in:
- 3 H+ + 3 Malonyl-CoA + 3-Hydroxybenzoyl-CoA => 4 CoA + 3 CO2 + 2,3',4,6-Tetrahydroxybenzophenone (rxn03223, EC 2.3.1.151)
- O2 + H+ + 3-Hydroxybenzoyl-CoA => CoA + Gentisate (rxn20693)
- H2O + 3-Hydroxybenzoyl-CoA => CoA + H+ + 3-Hydroxybenzoate (rxn40518, EC 3.1.2.-)
- O2 + 3-Hydroxybenzoyl-CoA + Donor-H2 <=> CoA + H+ + Gentisate + Acceptor (rxn47117)
- 2 H2O + 2 ATP + 3-Hydroxybenzoyl-CoA + Donor-H2 <=> 2 ADP + 2 Phosphate + Sulfur-Acceptors + 3-hydroxycyclohexa-1,5-diene-1-carbonyl-CoA (rxn49682)